Emavusertib (USAN/INN)
KEGG drug D12411

Properties:
- Formula: C24H25N7O5
- Exact mass: 491.1917
- Mol weight: 491.50

Efficacy:
- Antineoplastic, Serine/threonine kinase inhibitor

Targets:
- IRAK4

Pathways of the targets:
- MAPK signaling pathway (hsa04010)
- NF-kappa B signaling pathway (hsa04064)
- Toll-like receptor signaling pathway (hsa04620)
- NOD-like receptor signaling pathway (hsa04621)

Classification:
- Target-based classification of drugs > Protein kinases > Serine/threonine kinases > TKL group > IRAK4

Comment:
- Treatment of hematologic malignancies
- Chemical structure group: DG03236

Cross-references:
- CAS: 1801344-14-8
- PubChem: 497620824
- PDB-CCD: FJ0[PDBj]
